Candidate Homo sapiens genes, from OCR of the figure and alias matching: G0S2, KLF9, UCP2, FOXO3, SLC16A3, ALDH2, FOXO1, VIM, FHL3, GSN, SH3BP5

Caption: Top network of upregulated genes in quadriceps muscles of COPD patients, compared with control subjects. Figure created with Ingenuity Pathway Analysis System of microarray data from . Microarray data set used as an input file with RMA (robust multiarray analysis) threshold of 1.2 to specify upregulated genes. Filled nodes indicate upregulated genes in COPD patients. Empty nodes designate genes not detected by microarray data. Straight lines indicate direct relation while interrupted lines suggest indirect interactions.Abbreviations: AK1, adenylate kinase 1; ALDH2, aldehyde dehydrogenase 2 family, mitochondrial; COPD, chronic obstructive pulmonary disease; ERK, extracellular signal-regulated kinase; FHL2, four and half LIM domains 2; FHL3, cysteine and glycine-rich protein 3; FOXO1, forkhead box O1A (FKHR); FOXO3, forkhead box O3A (FKHRL1); FOX06, forkhead box 06; G0S2, putative lymphocyte G0/G1 switch gene; KLF9, Kruppel-like factor 9; NFκB, nuclear factor of kappa light polypeptide; P38MAPK, p38 mitogen-activated protein kinase; PDGF-BB, platelet-derived growth factor BB; SAA1, serum amyloid A1; SLC16A3, solute carrier family 16 (monocarboxylic acid transporters), member 3; T3-TR-RXR, T3-thyroid hormone receptor-retinoid X receptor complex; TMSB4X, thymosin beta 4, X-linked; TNNC1, slow troponin C; VIM, vimentin; UCP2, uncoupling protein 2, mitochondrial, proton carrier.
Paper: Skeletal muscle dysfunction in patients with chronic obstructive pulmonary disease. Ho Cheol Kim, et al. Int J Chron Obstruct Pulmon Dis. 2008 Dec;3(4):637-658. PMC2650609, F6
Pathway figure: Top network of upregulated genes in quadriceps muscles of COPD patients, compared with control subjects
